Curated chemical-gene interactions, Comparative Toxicogenomics Database
Organism: Homo sapiens

The compound results in increased expression of mRNA:
- ABCA1, NR1H2, NR1H3, PPARA, PPARD, PPARG (PMID 19201410)
- CYP2C8, CYP3A4, UGT1A1 (PMID 15771232)
- ACE2, TMPRSS2 (PMID 32808185)

The compound results in increased activity of protein:
- CYP3A4 (PMID 15771232)
- LPL (PMID 8593127)
- PPARA (PMID 12244038)
- SERPINE1 (PMID 9678787)

The compound results in increased expression of protein:
- ABCA1 (PMID 19201410)
- APOA1 (PMID 11701466)

The compound results in decreased expression of protein:
- APOB (PMID 11701466)
- CYP2C8 (PMID 15771232)

The compound results in decreased activity of protein:
- CYP1A2 (PMID 26599973)
- CYP2C8 (PMID 15771232)

The compound affects the expression of protein:
- CYP2J2, EPHX2 (PMID 29960002)

The compound results in decreased expression of mRNA:
- CYP7A1 (PMID 14685799)
- SERPINE1 (PMID 10364093)

The compound results in decreased activity of protein mutant form:
- AKR1B10 (PMID 18325492)

The compound metabolite results in decreased activity of protein:
- CYP2C8 (PMID 16042675)

The compound results in decreased secretion of protein:
- SERPINE1 (PMID 10364093)

Interactions in context:
- the compound inhibits the reaction [[Ciprofloxacin results in increased expression of ABCC4 protein] which results in decreased uptake of Ciprofloxacin] (PMID 22162766)
- the compound promotes the reaction [APOA1 protein results in increased secretion of Lipids] (PMID 19201410)
- the compound inhibits the reaction [Oxygen deficiency results in increased expression of CA9 mRNA] (PMID 34520103)
- the compound inhibits the reaction [[IL1B protein co-treated with IFNG protein] results in increased activity of CEBPB protein] (PMID 12244038)
- [the compound results in decreased activity of CYP1A2 protein] which results in decreased metabolism of Amodiaquine (PMID 26599973)
- [the compound co-treated with Amodiaquine] results in decreased activity of CYP2C8 protein (PMID 15771232)
- the compound inhibits the reaction [CYP2C8 protein affects the metabolism of Pioglitazone] (PMID 15900286)
- [the compound results in decreased activity of CYP2C8 protein] which affects the chemical synthesis of Aconitine metabolite (PMID 21277363)
- [the compound results in decreased activity of CYP2C8 protein] which results in decreased chemical synthesis of 16-O-demethylaconitine (PMID 21277363)
- the compound inhibits the reaction [[IL1B protein co-treated with IFNG protein] results in decreased activity of PPARA protein] (PMID 12244038)
- the compound inhibits the reaction [[IL1B protein co-treated with IFNG protein] results in increased abundance of Nitric Oxide] (PMID 12244038)
- the compound inhibits the reaction [[IL1B protein co-treated with IFNG protein] results in increased expression of NOS2 mRNA] (PMID 12244038)
- the compound inhibits the reaction [[IL1B protein co-treated with IFNG protein] results in increased expression of NOS2 protein] (PMID 12244038)
- NR1H3 protein affects the reaction [the compound results in increased expression of PPARA mRNA] (PMID 19201410)
- NR1H3 protein affects the susceptibility to the compound (PMID 19201410)
- the compound binds to and results in increased activity of PPARA protein (PMID 20953357)
- the compound inhibits the reaction [SLCO1B1 protein results in increased uptake of estradiol-17 beta-glucuronide] (PMID 16316932)

Effects on cell and tissue processes:
- the compound inhibits the reaction [Norepinephrine results in increased lipid catabolic process], in Adipose Tissue (PMID 1019147)
- the compound results in decreased lipid catabolic process, in Adipose Tissue (PMID 2256470)

Compound: Gemfibrozil (MeSH D015248)
